Pathway: L-proline biosynthesis
Organism: Legionella pneumophila (strain Paris)

Class: Amino-acid biosynthesis

Sub-pathway: L-glutamate 5-semialdehyde from L-glutamate
Step 2 of 2: Gamma-glutamyl phosphate reductase, gene proA (lpp1574), UniProt Q5X4U9, EC 1.2.1.41
  L-glutamate 5-semialdehyde + phosphate + NADP(+) = L-glutamyl 5-phosphate + NADPH + H(+) [RHEA:19541]
  Location: Cytoplasm
  Function: Catalyzes the NADPH-dependent reduction of L-glutamate 5-phosphate into L-glutamate 5-semialdehyde and phosphate. The product spontaneously undergoes cyclization to form 1-pyrroline-5-carboxylate.
  Evidence for the pathway: by sequence model
